Pathway figure: The unfolded protein response: mechanisms and therapy of neurodegeneration
Paper: The unfolded protein response: mechanisms and therapy of neurodegeneration. Heather L. Smith, et al. Brain. 2016 Aug;139(8):2113-2121. PMC4958893, F1g

Caption: Dysregulation of the unfolded protein response is an emerging theme in neurodegenerative disease. Smith and Mallucci present mechanistic insights into this phenomenon from animal models that explain human neuropathological findings. They report that modulation of the pathway can have profound neuroprotective effects, with therapeutic implications for the treatment of dementia.
